iso-arabidopaldehyde (cpd32840) in ModelSEED biochemistry

formula C9H5O5, charge -1, mass 193.135; SMILES O=C/C=C/c1ccc(C(=O)[O-])oc1=O; InChIKey DHHVHVIUTWJSFR-OWOJBTEDSA-M

MetaCyc CPD-18133

Formed in:
- O2 + 2-hydroxy-3-[(1E)-3-oxoprop-1-en-1-yl]-2H-pyran-6-carboxylate => H2O2 + iso-arabidopaldehyde (rxn45986)
Consumed in:
- H2O + NAD-P-OR-NOP + iso-arabidopaldehyde <=> 2 H+ + NADH-P-OR-NOP + iso-arabidopate (rxn42442)
- H+ + NADH-P-OR-NOP + iso-arabidopaldehyde <=> NAD-P-OR-NOP + iso-arabidopyl alcohol (rxn44134)